Organism: Homo sapiens
Source: HGNC, mainclass

Members (6):
- ALOX12, ALOX12B, ALOX15, ALOX15B, ALOX5, ALOXE3

Category: Arachidonate lipoxygenases